SynGO synapse annotation of Map2
GO-CAM causal activity model. Organism: Rattus norvegicus.
Rationale: Fig. 28 shows the colocalization of MAP2 and actin on group of filaments (big arrow) associated with the PSD (small arrow). Both antigens also colocalized in PSD (arrowhead). Fig. 1 shows the specificity of the MAP2-antibody.. Experimental description: "Electron microscopy. 10 rats kept under standard laboratory conditions were anesthetized with urethane and perfused transcardially (3 lb/in 2)..." p. 448
Gene products: Map2

Annotated activities:
1. activity of Map2 [PMID 2743390]
   occurs in: postsynapse (part of glutamatergic synapse (part of hippocampal formation)) [PMID 2743390]